# General transcription factor TFIIF complex
Organism: Saccharomyces cerevisiae S288C
Complex Portal accession: CPX-1149

General transcription factor that interacts with RNAPII and can recruit RNAPII to a preinitiation complex containing TFIID and TFIIB. Required for the opening of DNA, to allow transcription initiation. DNA opening occurs around the tip of the Pol II clamp and the TFIIE (CPX-1658) ‘extended winged helix’ domain. TFIIF and TFIIE bind open promoter DNA from opposite sides of the Pol II cleft. TFIIF adopts an extended induced structure that allows it to retain the upstream DNA–SPT15–TFIIB assembly on the wall and to bind the DNA bubble. TFIIF and TFIIE encircle and retain the DNA and TFIIE may then act to stabilize the open DNA structure.

Properties: TFG1 and TFG2 C-terminal domains have winged-helix architectures which interact with double-stranded DNA.

Gene Ontology: RNA polymerase II regulatory region sequence-specific DNA binding (GO:0000977); transcription factor TFIIF complex (GO:0005674); regulation of transcription, DNA-templated (GO:0006355); nucleus (GO:0005634); RNA polymerase II transcriptional preinitiation complex assembly (GO:0051123); transcription initiation from RNA polymerase II promoter (GO:0006367); RNA polymerase II general transcription initiation factor activity (GO:0016251)

Components:
TAF14 (Transcription initiation factor TFIID subunit 14, UniProt P35189)
TFG1 (Transcription initiation factor IIF subunit alpha, UniProt P41895)
TFG2 (Transcription initiation factor IIF subunit beta, UniProt P41896)

Evidence: biological system reconstruction evidence based on inference from background scientific knowledge used in manual assertion (ECO:0005547)
References: PMID 14749386, PMID 27193681